Regulon: NanR regulon
Organism: Bacteroides uniformis ATCC 8492
Source: RegPrecise 3
Regulator type: Transcription factor
Regulation mode: repressor
Size: 9 genes in 5 operons
Method: comparative genomics reconstruction; positions are relative to the first gene's start codon
Biological process: Sialic acid utilization; N-acetylglucosamine utilization
Effector: N-acetylglucosamine; N-acetylneuraminic acid
Regulator family: ROK
Regulator locus tag: BACUNI_02075
Regulog: NanR - Bacteroidaceae

Regulated operons:
Operon nanR
  Site: AATTTACAAAATTATTTTAGTAT at -52 (score 5.1)
  nanR (BACUNI_02075): Putative N-acetylglucosamine repressor of sialic acid catabolism, ROK family
Operon bgaA
  Site: ATATTAACAAAATCTTTTAAAGA at -26 (score 5)
  bgaA (BACUNI_01205): Beta-galactosidase (EC 3.2.1.23)
Operon nagB-II
  Site: TTATTAATAATAAATTTTATGAA at -18 (score 5.3)
  nagB-II (BACUNI_01404): Glucosamine-6-phosphate deaminase (EC 3.5.99.6) / putative N-acetylglucosaminylphosphatidylinositol de-N-acetylase ( EC:3.5.1.89)
Operon susC_Nan-6-susD_Nan-6
  Sites: TTAATAACTAATTAAATTAATAT at -25 (score 5.6); TAACTAATTAAATTAATATTTAT at -21 (score 4.8)
  susC_Nan-6 (BACUNI_01022): TonB-dependent outer membrane transporter of sialic acid oligomers
  susD_Nan-6 (BACUNI_01023): Outer membrane polysaccharide binding protein for sialic acid oligomers
Operon exbB-BACUNI_01657-exbD-exbD2
  Site: ATAATAAATAAATTAATTAATTA at -44 (score 5.9)
  exbB (BACUNI_01658): Outer membrane transport system, transport protein ExbB
  BACUNI_01657: hypothetical protein
  exbD (BACUNI_01656): Outer membrane transport system, transport protein ExbD
  exbD2 (BACUNI_01655): Outer membrane transport system, transport protein ExbD
